Reaction: CO2 + (E)-9-(methylsulfanyl)nonanal oxime + 2 NADP(+) + 3 H2O = 2 H(+) + L-hexahomomethionine + 2 O2 + 2 NADPH
Mass and charge balanced.

The same reaction in each source database:
- ModelSEED: 2 NADPH + 2 O2 + 2 H+ + Hexahomomethionine = 3 H2O + 2 NADP + CO2 + 9-Methylthiononanaldoxime

Names: hexahomomethionine,NADPH:oxygen oxidoreductase (N-hydroxylating, decarboxylating); R08675; hexahomomethionine,NADPH:oxygen oxidoreductase (N-hydroxylating,decarboxylating); RXNQT-4313.r
EC numbers: 1.14.13.-
Source identifiers: ModelSEED rxn14161, ModelSEED rxn27035
MetaNetX MNXR150378
